# FMN regulon

Organism: Lactobacillus rhamnosus GG
Source: RegPrecise 3
Regulator type: RNA regulatory element
Size: 1 genes in 1 operons
Method: comparative genomics reconstruction; positions are relative to the first gene's start codon

Regulated operons:
- ribU. Element: TTCGTCTTCAGGGCA... at -219 (score 110.9). Genes: ribU (LGG_01383): Substrate-specific component RibU of riboflavin ECF transporter.

Biological process: Riboflavin biosynthesis
Effector: Flavin mononucleotide
Regulator family: RF00050
Regulog: FMN - Lactobacillaceae
